Organism: multiple species (generic pathway)

Steps (the source gives no order; links and order are inferred where one step's product is used by another):

Step 1. State transition
CoA + ATP + propionate → AMP + propionyl-CoA + PPi
Catalyst: Acetyl-CoA synthetase
Where:
  Acetyl-CoA synthetase: family of Escherichia coli K-12 prpE
Next: step 2

Step 2. State transition
oxaloacetate + propionyl-CoA + H2O → CoA + 2-methylcitrate
Catalyst: Methylcitrate synthase
Next: step 3

Step 3. State transition
2-methylcitrate → 2-methyl-cis-aconitate + H2O
Catalyst: 2-Methylcitrate dehydratase
Where:
  2-Methylcitrate dehydratase: family of Bacillus subtilis subsp. subtilis str. 168 mmgE; Escherichia coli K-12 prpD; Neurospora crassa OR74A NCU00680; Saccharomyces cerevisiae S288C PDH1
Next: step 4

Step 4. State transition
2-methyl-cis-aconitate + H2O → methylisocitrate
Catalyst: Aconitase
Where:
  Aconitase: family of Homo sapiens IREB2, ACO1; Anopheles gambiae 1269890; Arabidopsis thaliana ACO2, ACO1, ACO3; Bacillus subtilis subsp. subtilis str. 168 citB; Bos taurus IREB2, ACO1; Caenorhabditis briggsae A0AAE9FFS6; Caenorhabditis elegans aco-1; Canis lupus familiaris IREB2, ACO1; Deinococcus radiodurans R1 = ATCC 13939 = DSM 20539 acn; Drosophila melanogaster Irp-1B, Irp-1A; Escherichia coli K-12 acnA; Gallus gallus ACO1, IREB2; Macaca mulatta IREB2, ACO1; Methanosarcina acetivorans C2A MA_0250; Monodelphis domestica ACO1; Mus musculus Aco1, Ireb2; Neurospora crassa OR74A mrpl49; Pan troglodytes IREB2, ACO1; Rattus norvegicus Aco1, Ireb2; Rhodopirellula baltica SH 1 citB; Streptomyces coelicolor A3(2) sacA; Xenopus tropicalis aco1
Next: step 5

Step 5. State transition
methylisocitrate → pyruvate + succinate
Catalyst: 2-methylisocitrate lyase
Where:
  2-methylisocitrate lyase: family of Escherichia coli K-12 prpB

Participating genes (2): ACO1, IREB2

Pathway: Methylcitrate cycle
PANTHER Pathway P02754

The methylcitrate cycle is characterized by the breakdown of propionate to methylcitrate and finally to succinate and pyruvate for the purpose of energy and nutrient production.
Website=www.biocyc.org/Ecoli/Pathways/
Reference: Voet and Voet (textbook) Biochemistry